Venezuelan hemorrhagic fever
KEGG disease H01543
Category: Viral infectious disease

Venezuelan hemorrhagic fever is an infectious disease caused by Guanarito virus (GTOV), a New World arenavirus in the Arenaviridae family of -ssRNA viruses, and transmitted by rodents. GTOV was first isolated in 1989 in Venezuela.

Pathogens:
  Guanarito mammarenavirus

Parent group:
  South American hemorrhagic fever
  Arenaviral hemorrhagic fever

Classification:
  Human diseases in ICD-11 classification > 01 Certain infectious or parasitic diseases > Certain zoonotic viral diseases > 1D61  Arenavirus disease
  Genome-based classification of infectious diseases > Viral infections > Infections caused by -ssRNA viruses

Cross-references:
  ICD-11: 1D61.3

References:
  Tesh RB. The emerging epidemiology of Venezuelan hemorrhagic fever and Oropouche fever in tropical South America. Ann N Y Acad Sci 740:129-37 (1994) PMID:7840443
  Fulhorst CF et al. Experimental infection of the cane mouse Zygodontomys brevicauda (family Muridae) with guanarito virus (Arenaviridae), the etiologic agent of Venezuelan hemorrhagic fever. J Infect Dis 180:966-9 (1999) doi:10.1086/315029
